pathway: Arginine and proline metabolism

ModelSEED model template for archaea, version 6. Each reaction is followed by the functional roles that bring it into a model.

ATP + CO2 + NH3 <=> ADP + 2 H+ + Carbamoylphosphate (rxn00114; conditional)
  requires: Carbamate kinase (EC 2.7.2.2)
S-Adenosyl-L-methionine + H+ => CO2 + S-Adenosylmethioninamine (rxn00127; conditional)
  requires: S-adenosylmethionine decarboxylase proenzyme (EC 4.1.1.50), prokaryotic class 1A OR S-adenosylmethionine decarboxylase proenzyme (EC 4.1.1.50), eukaryotic OR S-adenosylmethionine decarboxylase proenzyme (EC 4.1.1.50), prokaryotic class 1B
Putrescine + S-Adenosylmethioninamine => H+ + 5-Methylthioadenosine + Spermidine (rxn01406; conditional)
  requires: Spermidine synthase (EC 2.5.1.16) OR (Spermidine synthase-like protein AND Spermidine synthase long (EC 2.5.1.16))
H2O + O2 + Spermidine => H2O2 + 4-Aminobutanal + 1,3-Propanediamine (rxn01401; conditional)
H2O + NADP + 4-Aminobutanal => NADPH + 2 H+ + GABA (rxn01459; conditional)
  requires: Aldehyde dehydrogenase (EC 1.2.1.3)
L-Arginine + GABA <=> Ornithine + 4-Guanidinobutanoate (rxn01461; conditional)
2-Oxoglutarate + Ornithine <=> L-Glutamate + L-Glutamate5-semialdehyde (rxn00467; conditional)
  requires: Ornithine aminotransferase (EC 2.6.1.13)
ATP + L-Glutamate => ADP + L-Glutamyl 5-phosphate (rxn00179; conditional)
  requires: Glutamate 5-kinase (EC 2.7.2.11)
NADPH + H+ + L-Glutamyl 5-phosphate => NADP + Phosphate + L-Glutamate5-semialdehyde (rxn02373; conditional)
  requires: Gamma-glutamyl phosphate reductase (EC 1.2.1.41)
H2O + NAD + Octopine <=> NADH + Pyruvate + L-Arginine + H+ (rxn00402; conditional)
H2O + L-Arginine => Ornithine + Urea (rxn00394; conditional)
  requires: Arginase (EC 3.5.3.1)
H2O + 2 H+ + Urea => CO2 + 2 NH3 (rxn00101; conditional)
  requires: (Urease alpha subunit (EC 3.5.1.5) AND Urease beta subunit (EC 3.5.1.5) AND Urease gamma subunit (EC 3.5.1.5)) OR Urease accessory protein UreG OR Urease accessory protein UreD OR Urease accessory protein UreF OR Urease accessory protein UreE
H2O + NADP + D-Nopaline <=> NADPH + 2-Oxoglutarate + L-Arginine + H+ (rxn00403; conditional)
H2O + L-Arginine => NH3 + Citrulline (rxn00395; conditional)
  requires: Arginine deiminase (EC 3.5.3.6)
Ornithine + Carbamoylphosphate => Phosphate + H+ + Citrulline (rxn01019; conditional)
  requires: Ornithine carbamoyltransferase (EC 2.1.3.3)
H2O + N-Acetylornithine <=> Acetate + Ornithine (rxn00469; conditional)
  requires: Acetylornithine deacetylase (EC 3.5.1.16) OR N-acetylornithine deacetylase (EC 3.5.1.16) OR N-acetyl-L-citrulline deacetylase OR Acetylornithine deacetylase/Succinyl-diaminopimelate desuccinylase and related deacylases
Ornithine + H+ => CO2 + Putrescine (rxn00470; conditional)
  requires: Ornithine decarboxylase (EC 4.1.1.17) OR Ornithine decarboxylase (EC 4.1.1.17), eukaryotic OR Pyridoxal 5-phosphate (PLP)-dependent ornithine decarboxylase (EC 4.1.1.17)
H2O + O2 + Putrescine => NH3 + H2O2 + 4-Aminobutanal (rxn00852; conditional)
H2O + NAD + 4-Aminobutanal => NADH + 2 H+ + GABA (rxn01851; conditional)
  requires: Aldehyde dehydrogenase (EC 1.2.1.3) OR 4-aminobutyraldehyde dehydrogenase (EC 1.2.1.19)
ATP + L-Histidine + GABA => PPi + AMP + 2 H+ + Homocarnosine (rxn01463; conditional)
H2O + Homocarnosine <=> L-Histidine + GABA (rxn01464; conditional)
ATP + Glycocyamine => ADP + H+ + Phosphoguanidinoacetate (rxn01877; conditional)
5-Aminopentanoate + Lipoate <=> D-Proline + Dihydrolipoate (rxn02029; conditional)
  requires: D-proline reductase, 23 kDa subunit (EC 1.21.4.1) AND D-proline reductase, 45 kDa subunit (EC 1.21.4.1) AND D-proline reductase, 26 kDa subunit (EC 1.21.4.1)
O2 + D-Proline => H2O2 + H+ + 1-Pyrroline-2-carboxylate (rxn02071; conditional)
  requires: D-amino-acid oxidase (EC 1.4.3.3)
NAD + L-Proline <=> NADH + 2 H+ + 1-Pyrroline-2-carboxylate (rxn00928; conditional)
NADP + L-Proline <=> NADPH + 2 H+ + 1-Pyrroline-2-carboxylate (rxn00930; conditional)
2-Oxo-5-aminovalerate <=> H2O + H+ + 1-Pyrroline-2-carboxylate (rxn02326; gapfilling)
NAD + trans-4-Hydroxy-L-proline <=> NADH + 2 H+ + 3-Hydroxy-L-1-pyrroline-5-carboxylate (rxn02356; conditional)
  requires: Pyrroline-5-carboxylate reductase (EC 1.5.1.2), ProG-like
NAD + trans-4-Hydroxy-L-proline <=> NADH + 2 H+ + 4-Oxoproline (rxn02355; conditional)
NADP + trans-4-Hydroxy-L-proline <=> NADPH + 2 H+ + 4-Oxoproline (rxn02357; conditional)
NADP + trans-4-Hydroxy-L-proline <=> NADPH + 2 H+ + 3-Hydroxy-L-1-pyrroline-5-carboxylate (rxn02358; conditional)
  requires: Pyrroline-5-carboxylate reductase (EC 1.5.1.2), ProG-like
trans-4-Hydroxy-L-proline <=> cis-4-Hydroxy-D-proline (rxn02360; conditional)
  requires: 4-hydroxyproline epimerase (EC 5.1.1.8)
O2 + cis-4-Hydroxy-D-proline => H2O2 + H+ + 1-Pyrroline-4-hydroxy-2-carboxylate (rxn02946; conditional)
  requires: D-amino-acid oxidase (EC 1.4.3.3)
NH3 + 2,5-Dioxopentanoate => H2O + H+ + 1-Pyrroline-4-hydroxy-2-carboxylate (rxn01635; conditional)
  requires: 1-pyrroline-4-hydroxy-2-carboxylate deaminase (EC 3.5.4.22)
FAD + trans-4-Hydroxy-L-proline <=> FADH2 + 3-Hydroxy-L-1-pyrroline-5-carboxylate (rxn02359; conditional)
trans-L-3-Hydroxyproline <=> H2O + 1-Pyrroline-2-carboxylate (rxn03037; conditional)
H2O + H+ + 3-Hydroxy-L-1-pyrroline-5-carboxylate <=> L-4-Hydroxyglutamatesemialdehyde (rxn03070; gapfilling)
NADH + 2 H+ + 4-Hydroxy-L-glutamate <=> H2O + NAD + L-4-Hydroxyglutamatesemialdehyde (rxn03424; conditional)
2 H2O + NAD + 3-Hydroxy-L-1-pyrroline-5-carboxylate <=> NADH + H+ + 4-Hydroxy-L-glutamate (rxn03071; conditional)
2 H2O + NADP + 3-Hydroxy-L-1-pyrroline-5-carboxylate <=> NADPH + H+ + 4-Hydroxy-L-glutamate (rxn03072; conditional)
D-Aspartate + 4-Hydroxy-2-oxoglutarate <=> Oxaloacetate + 4-Hydroxy-L-glutamate (rxn03426; conditional)
H2O + H+ + 1-Pyrroline-4-hydroxy-2-carboxylate <=> 2-Oxo-4-hydroxy-5-aminovalerate (rxn03073; gapfilling)
1-Pyrroline-4-hydroxy-2-carboxylate <=> H2O + Pyrrole-2-carboxylate (rxn03074; gapfilling)
Carbamoylphosphate + N-Acetylornithine => Phosphate + H+ + N-Acetyl-L-citrulline (rxn05012; conditional)
  requires: N-acetylornithine carbamoyltransferase (EC 2.1.3.9)
H2O + N-Acetyl-L-citrulline <=> Acetate + Citrulline (rxn15972; conditional)
  requires: Acetylornithine deacetylase (EC 3.5.1.16) OR N-acetylornithine deacetylase (EC 3.5.1.16) OR N-acetyl-L-citrulline deacetylase OR Acetylornithine deacetylase/Succinyl-diaminopimelate desuccinylase and related deacylases
H2O + N-Acetylputrescine <=> Acetate + Putrescine (rxn00857; conditional)
Acetyl-CoA + Putrescine => CoA + H+ + N-Acetylputrescine (rxn00855; conditional)
  requires: Spermidine N1-acetyltransferase (EC 2.3.1.57)
H2O + O2 + N-Acetylputrescine => NH3 + H2O2 + N4-Acetylaminobutanal (rxn02826; conditional)
H2O + NAD + N4-Acetylaminobutanal <=> NADH + 2 H+ + 4-Acetamidobutanoate (rxn03423; conditional)
Acetate + GABA <=> H2O + 4-Acetamidobutanoate (rxn01460; conditional)
H2O + 3 H+ + Allophanate => 2 CO2 + 2 NH3 (rxn00002; conditional)
  requires: Allophanate hydrolase 2 subunit 1 (EC 3.5.1.54) AND Allophanate hydrolase 2 subunit 2 (EC 3.5.1.54) AND Allophanate hydrolase (EC 3.5.1.54)
H2O + NAD + L-Glutamate5-semialdehyde => NADH + L-Glutamate + 2 H+ (rxn00183; conditional)
  requires: Delta-1-pyrroline-5-carboxylate dehydrogenase (EC 1.5.1.12) OR Delta-1-pyrroline-5-carboxylate dehydrogenase (EC 1.2.1.88)
Acetyl-CoA + L-Glutamate => CoA + H+ + N-Acetyl-L-glutamate (rxn00192; conditional)
  requires: N-acetylglutamate synthase (EC 2.3.1.1) OR Acetyltransferase, GNAT family (EC 2.3.1.1) OR Acetyltransferase, GNAT family OR Acetyltransferase, GNAT family (EC 2.3.1.-)
ATP + N-Acetyl-L-glutamate <=> ADP + n-acetylglutamyl-phosphate (rxn01917; conditional)
  requires: Acetylglutamate kinase (EC 2.7.2.8) OR N-acetylglutamate kinase (EC 2.7.2.8)
NADPH + H+ + n-acetylglutamyl-phosphate => NADP + Phosphate + 2-Acetamido-5-oxopentanoate (rxn02465; conditional)
  requires: N-acetyl-gamma-glutamyl-phosphate reductase (EC 1.2.1.38) OR N-succinyl-gamma-glutamyl-phosphate reductase
H2O + N-Succinyl-L-glutamate <=> L-Glutamate + Succinate (rxn00291; conditional)
  requires: Succinylglutamate desuccinylase (EC 3.5.1.96)
L-Glutamate + N-Acetylornithine <=> Ornithine + N-Acetyl-L-glutamate (rxn01636; conditional)
  requires: Glutamate N-acetyltransferase (EC 2.3.1.35)
Ornithine => NH3 + L-Proline (rxn00471; conditional)
  requires: Ornithine cyclodeaminase (EC 4.3.1.12) OR Ornithine cyclodeaminase-like protein
O2 + 2-Oxoglutarate + L-Proline => CO2 + Succinate + trans-4-Hydroxy-L-proline (rxn00932; conditional)
  requires: Peptidyl prolyl 4-hydroxylase, alpha subunit (EC 1.14.11.2) OR Similar to eukaryotic Peptidyl prolyl 4-hydroxylase, alpha subunit (EC 1.14.11.2)
ATP + L-Arginine => ADP + H+ + Phosphoarginine (rxn00396; conditional)
NADPH + O2 + L-Arginine + H+ => H2O + NADP + N-(omega)-Hydroxyarginine (rxn00400; conditional)
  requires: Nitric oxide synthase oxygenase (EC 1.-.-.-)
NADPH + 2 O2 + 2 N-(omega)-Hydroxyarginine => 2 H2O + NADP + H+ + 2 Citrulline + 2 NO (rxn14091; conditional)
O2 + L-Arginine => H2O + CO2 + 4-Guanidinobutanamide (rxn00401; conditional)
H2O + 4-Guanidinobutanamide => NH3 + 4-Guanidinobutanoate (rxn02275; conditional)
  requires: Aliphatic amidase amiE (EC 3.5.1.4)
H2O + 4-Guanidinobutanoate <=> Urea + GABA (rxn01462; conditional)
  requires: guanidinobutyrase (EC 3.5.3.7)
ATP + Urea + H2CO3 => ADP + Phosphate + H+ + Allophanate (rxn00560; conditional)
L-Arginine + H+ => CO2 + Agmatine (rxn00405; conditional)
  requires: Arginine decarboxylase, catabolic (EC 4.1.1.19) OR Biosynthetic arginine decarboxylase (EC 4.1.1.19) OR Arginine decarboxylase (EC 4.1.1.19)
H2O + Agmatine => Urea + Putrescine (rxn00858; conditional)
  requires: Agmatinase (EC 3.5.3.11)
2-Oxoglutarate + Putrescine <=> L-Glutamate + 4-Aminobutanal (rxn00856; conditional)
  requires: Putrescine aminotransferase (EC 2.6.1.82)
ATP + L-Glutamate + Putrescine => ADP + Phosphate + H+ + gamma-L-Glutamylputrescine (rxn05123; conditional)
  requires: Gamma-glutamyl-putrescine synthetase (EC 6.3.1.11)
H2O + O2 + gamma-L-Glutamylputrescine => NH3 + H2O2 + gamma-glutamyl-gamma-butyraldehyde (rxn05124; conditional)
  requires: Gamma-glutamyl-putrescine oxidase (EC1.4.3.-)
H2O + NAD + gamma-glutamyl-gamma-butyraldehyde => NADH + 2 H+ + gamma-Glutamyl-GABA (rxn05126; conditional)
  requires: Gamma-glutamyl-aminobutyraldehyde dehydrogenase (EC 1.2.1.-)
H2O + gamma-Glutamyl-GABA <=> L-Glutamate + GABA (rxn05128; conditional)
  requires: Gamma-glutamyl-GABA hydrolase (EC 3.5.1.94)
2-Oxoglutarate + N-Acetylornithine <=> L-Glutamate + 2-Acetamido-5-oxopentanoate (rxn01637; conditional)
  requires: Acetylornithine aminotransferase (EC 2.6.1.11) OR Acetylornithine aminotransferase 1 (EC 2.6.1.11) OR N-acetylornithine aminotransferase (EC 2.6.1.11)
2-Oxoglutarate + N2-Succinyl-L-ornithine <=> L-Glutamate + N-Succinyl-L-glutamate 5-semialdehyde (rxn02944; conditional)
  requires: Succinylornithine transaminase (EC 2.6.1.81)
H2O + NAD + N-Succinyl-L-glutamate 5-semialdehyde => NADH + 2 H+ + N-Succinyl-L-glutamate (rxn03422; conditional)
  requires: Succinylglutamic semialdehyde dehydrogenase (EC 1.2.1.71)
L-Arginine + Succinyl-CoA => CoA + H+ + N2-Succinyl-L-arginine (rxn00601; conditional)
  requires: Arginine N-succinyltransferase, alpha subunit (EC 2.3.1.109) AND Arginine N-succinyltransferase (EC 2.3.1.109) AND Arginine N-succinyltransferase, beta subunit (EC 2.3.1.109)
2 H2O + 2 H+ + N2-Succinyl-L-arginine => CO2 + 2 NH3 + N2-Succinyl-L-ornithine (rxn02927; conditional)
  requires: Succinylarginine dihydrolase (EC 3.5.3.23)
H+ + Carbamoylphosphate + N2-Succinyl-L-ornithine => Phosphate + N-Succinyl-L-citrulline (rxn14372; conditional)
  requires: N-succinylornithine carbamoyltransferase (EC 2.1.3.11)
H2O + 2 H+ + N-Carbamoylputrescine => CO2 + NH3 + Putrescine (rxn00853; conditional)
  requires: N-carbamoylputrescine amidase (3.5.1.53) OR N-carbamoylputrescine amidase (EC 3.5.1.53)
Pyruvate + Putrescine <=> L-Alanine + 4-Aminobutanal (rxn14077; conditional)
Pyruvate + L-Arginine <=> L-Alanine + 2-Oxo-5-guanidinopentanoate (rxn11731; conditional)
H+ + 2-Oxo-5-guanidinopentanoate => CO2 + 4-Guanidinobutanal (rxn02274; conditional)
H2O + NAD + 4-Guanidinobutanal <=> NADH + 2 H+ + 4-Guanidinobutanoate (rxn02273; conditional)
NAD + L-Proline <=> NADH + 2 H+ + 1-Pyrroline-5-carboxylate (rxn00929; conditional)
  requires: Pyrroline-5-carboxylate reductase (EC 1.5.1.2), ProG-like OR Pyrroline-5-carboxylate reductase (EC 1.5.1.2)
L-Proline <=> D-Proline (rxn00933; conditional)
  requires: Proline racemase (EC 5.1.1.4)
NADP + L-Proline <=> NADPH + 2 H+ + 1-Pyrroline-5-carboxylate (rxn00931; conditional)
  requires: Pyrroline-5-carboxylate reductase (EC 1.5.1.2), ProG-like OR Pyrroline-5-carboxylate reductase (EC 1.5.1.2) OR Late competence protein ComER, proline oxidase (EC 1.5.1.2)
H2O + Agmatine => NH3 + N-Carbamoylputrescine (rxn01029; conditional)
  requires: Agmatine deiminase (EC 3.5.3.12)
H2O + 2 H+ + N-Carbamoylsarcosine => CO2 + NH3 + Sarcosine (rxn01140; conditional)
Agmatine + 4-Coumaroyl-CoA => CoA + H+ + N-(4-Guanidinobutyl)-4-hydroxycinnamide (rxn01183; conditional)
ATP + Creatine => ADP + H+ + Phosphocreatine (rxn01371; conditional)
Phosphocreatine => Phosphate + Creatinine (rxn05129; spontaneous)
H2O + Creatinine <=> Creatine (rxn01374; conditional)
Spermidine + S-Adenosylmethioninamine => H+ + 5-Methylthioadenosine + Spermine (rxn02061; conditional)
  requires: Spermine synthase (EC 2.5.1.22)
H2O + O2 + Spermine => H2O2 + Spermidine + 3-Aminopropanal (rxn13388; conditional)
  requires: spermine oxidase (EC 1.5.3.16)
H2O + H+ + Creatinine <=> NH3 + N-Methylhydantoin (rxn02090; conditional)
  requires: Cytosine deaminase (EC 3.5.4.1)
2 H2O + ATP + N-Methylhydantoin => ADP + Phosphate + 2 H+ + N-Carbamoylsarcosine (rxn02281; conditional)
  requires: N-methylhydantoinase B (EC 3.5.2.14) OR N-methylhydantoinase A (EC 3.5.2.14)
L-Glutamate5-semialdehyde => H2O + H+ + 1-Pyrroline-5-carboxylate (rxn02374; spontaneous)
FAD + L-Proline <=> FADH2 + 1-Pyrroline-5-carboxylate (rxn09188; conditional)
  requires: Proline dehydrogenase (EC 1.5.99.8) (Proline oxidase) OR Proline dehydrogenase (EC 1.5.5.2)
H2O + NADP + gamma-glutamyl-gamma-butyraldehyde => NADPH + 2 H+ + gamma-Glutamyl-GABA (rxn05127; conditional)
  requires: Gamma-glutamyl-aminobutyraldehyde dehydrogenase (EC 1.2.1.-)
NADPH + H+ + Putrescine + L-Aspartate4-semialdehyde <=> H2O + NADP + Carboxyspermidine (rxn15947; conditional)
  requires: carboxynorspermidine synthase (EC 1.5.1.43) AND Carboxynorspermidine dehydrogenase, putative (EC 1.1.1.-)
H+ + Carboxyspermidine => CO2 + Spermidine (rxn15949; conditional)
  requires: Carboxynorspermidine decarboxylase (EC 4.1.1.96)